A KEGG ortholog group

Reactions catalysed:
* L-Ornithine + 2-Oxoglutarate <=> L-Glutamate 5-semialdehyde + L-Glutamate (R00667)

Pathways:
* Arginine and proline metabolism (map00330)
* Metabolic pathways (map01100)
* Biosynthesis of secondary metabolites (map01110)

Modules:
* Proline metabolism (M00972)

Diseases:
* Ornithinaemia (H00189)
* Secondary hyperammonemia (H01400)

Functional classification:
* KEGG Orthology (KO) > Brite Hierarchies > Protein families: metabolism > Amino acid related enzymes
* Enzymes > 2. Transferases > 2.6  Transferring nitrogenous groups > 2.6.1  Transaminases > 2.6.1.13  ornithine aminotransferase
* Amino acid related enzymes > Aminotransferase (transaminase) > Class III

This ortholog is ornithine--oxo-acid transaminase.
KEGG ortholog K00819
Symbol: rocD, OAT
EC: 2.6.1.13

Genes in model organisms:
* Homo sapiens (human): OAT
* Mus musculus (house mouse): Oat
* Drosophila melanogaster (fruit fly): Oat
* Caenorhabditis elegans (nematode): oatr-1
* Saccharomyces cerevisiae (budding yeast): CAR2
* Arabidopsis thaliana (thale cress): DELTA-OAT
* Bacillus subtilis subsp. subtilis 168: rocD
* Rattus norvegicus (rat): Oat
* Danio rerio (zebrafish): oat
* Schizosaccharomyces pombe (fission yeast): car2
* Oryza sativa japonica (Japanese rice): OAT

Cross-references:
* COG: COG0160 COG4992
* GO: 0004587

References:
* Gardan R et al. Expression of the rocDEF operon involved in arginine catabolism in Bacillus subtilis. J Mol Biol 249:843-56 (1995) PMID:7540694
